# N1a-N2b:*+*-O3a+O3a:C1b-C1b
KEGG reaction class RC02384 (atom-type changes at the reaction centre, the different atoms and the matched atoms)

Substrate-product pairs
beta-Alanine / beta-Nitropropanoate

Reactions
beta-Alanine <=> beta-Nitropropanoate (R00916)
